Signaling downstream of the IL-2 receptor (IL-2R): (a) Janus kinase-signal transducer and activator of transcription (JAK-STAT) signal transduction
Signaling and Function of Interleukin-2 in T Lymphocytes. Sarah H. Ross, et al. Annu Rev Immunol. 2018 Apr 26;36:411-433. PMC6472684, F2

Signaling downstream of the IL-2 receptor (IL-2R): (a) Janus kinase-signal transducer and activator of transcription (JAK-STAT) signal transduction. The IL-2Rβ chain couples to JAK1, and the γ chain (γc) couples to JAK3. IL-2R occupancy results in the activation of the JAKs and the tyrosine phosphorylation of IL-2Rβ and γc (yellow circles). The tyrosine phosphorylations in IL-2Rβ are best characterized in terms of the signaling complexes they coordinate; the phosphorylation of Y395 and Y498 (in murine IL-2Rβ) permits the recruitment of STAT5A, STAT5B, and STAT3, while the phosphorylation of Y341 allows recruitment of SHC1. Following their recruitment to the receptor, STAT5 proteins and SHC1 are tyrosine phosphorylated by JAKs. Tyrosine phosphorylation of STAT5 permits dimerization, nuclear translation, and STAT5-mediated transcription. Tyrosine phosphorylation of SHC1 allows the recruitment of GRB2 and SOS to facilitate GTP loading of Ras and activation of the classical Raf-ERK mitogen-activated protein kinase (MAP kinase) cascade. STAT proteins are also phosphorylated on serine residues (peach circles) in response to IL-2 signaling. While the STAT5 serine kinase is unknown, the STAT3 proteins are phosphorylated in response to MAP kinase signaling. The sites of IL-2-regulated phosphorylation in (murine) IL-2R, SHC1 (isoform 2), STAT5A, and STAT5B are annotated where positions have been mapped. (b) Metabolic pathways activated downstream of IL-2R. IL-2 sustains the expression of MYC and activation of the mammalian target of rapamycin complex 1 (mTORC1) and the hypoxia inducible factor 1 transcriptional complex (HIF1α/HIF1β) to maintain the uptake of nutrients such as iron and glucose. IL-2 also sustains the expression of the amino acid transporter SLC7A5, which transports many of the essential amino acids, such as leucine, into cells. Amino acids are required to sustain mTORC1 activity and fuel translation. Glucose metabolism, via glycolysis and oxidative phosphorylation (OxPhos), sustains ATP generation, and high ATP:ADP and ATP:AMP ratios, thus preventing the activation of AMP-activated protein kinase (AMPK), which inhibits mTORC1. Protein synthesis is essential for maintaining the expression of proteins, such as MYC, with high turnover rates. Through the mTORC1 pathway, IL-2 can also sustain glycolytic metabolism and other biosynthesis in cytotoxic T lymphocytes to support cell proliferation, growth, and the expression of effector molecules.

Text mining of the figure suggests these Homo sapiens genes: JAK1, JAK3, SHC1, GRB2, HIF1A, MYC, SLC7A5
